MNXR169012: reaction in the MetaNetX namespace

Reaction: reduced [NADPH--hemoprotein reductase] (MNXM1090405) + estrone (MNXM734122) + O2 (MNXM735438) = oxidized [NADPH--hemoprotein reductase] (MNXM1090406) + 2-hydroxyestrone (MNXM735147) + H2O (WATER)
Not balanced or not checked.
Compounds:
- reduced [NADPH--hemoprotein reductase] (MNXM1090405; rheaG:11964)
- estrone (MNXM734122; chebi:17263), C18H22O2, charge 0, SMILES C[C@]12CC[C@@H]3C4=C(C=C(O)C=C4)CC[C@H]3[C@@H]1CCC2=O
- O2 (MNXM735438; chebi:15379), O2, charge 0, SMILES O=O
- oxidized [NADPH--hemoprotein reductase] (MNXM1090406; rheaG:11965)
- 2-hydroxyestrone (MNXM735147; chebi:1156), C18H22O3, charge 0, SMILES C[C@]12CC[C@@H]3C4=C(C=C(O)C(O)=C4)CC[C@H]3[C@@H]1CCC2=O
- H2O (WATER; mnx:WATER), H2O, charge 0, SMILES [H]O[H]

The same reaction in each source database:
- Rhea 47208: estrone + reduced [NADPH--hemoprotein reductase] + O2 = 2-hydroxyestrone + oxidized [NADPH--hemoprotein reductase] + H2O + H(+)
